Pentose and glucuronate interconversion in Escherichia coli (strain UTI89 / UPEC)

Class: Carbohydrate metabolism

Member: Altronate oxidoreductase, gene uxaB (UTI89_C1740), UniProt Q1RBP6, EC 1.1.1.58
  D-altronate + NAD(+) = keto-D-tagaturonate + NADH + H(+) [RHEA:17813]
  Evidence for the pathway: by sequence model
Member: Mannonate dehydratase, gene uxuA (UTI89_C5018), UniProt Q1R2J3, EC 4.2.1.8
  D-mannonate = 2-dehydro-3-deoxy-D-gluconate + H2O [RHEA:20097]
  Cofactors: Fe(2+), Mn(2+)
  Function: Catalyzes the dehydration of D-mannonate.
  Evidence for the pathway: by sequence model
